Target: NRP1+NRP2+PLXND1
Organism: Homo sapiens
Identifier: complex of O14786_O60462_Q9Y4D7

Regulation collected from pathway and interaction resources:
- SEMA3C (Semaphorin-3C) acts on NRP1+NRP2+PLXND1 [CellChatDB; PMID 27533782]

Intercellular roles and location: adhesion, cell adhesion, cell surface, extracellular, plasma membrane, plasma membrane transmembrane, receptor, transmembrane